Long-day photoperiod and cool temperature induce flowering in cassava: Expression of signaling genes
Long-day photoperiod and cool temperature induce flowering in cassava: Expression of signaling genes. Peter T. Hyde, et al. Front Plant Sci. 2022;13:973206. PMC9523484, F4

Minimal model of the of Arabidopsis sugar signaling and developmental phase change pathway for regulation of flowering with current findings for cassava gene expression indicated with stars for genes significantly up-(green) or down-(red) regulated at cool temperatures. Involvement of the non-coding microRNAs miR156 and miR172 are also shown. Arrows indicate promotive effects; transverse bars indicate inhibitory effects. Model adapted from: , , , .

Candidate Homo sapiens genes, from OCR of the figure and alias matching: PGM1, TPSAB1, SGPL1, FABP4, GTF3A, TFAP2A, TOE1
